Compound: Protein N(pi)-phospho-L-histidine
KEGG compound C04261
Also called: Protein N-pros-phospho-L-histidine; Protein N-pros-phosphohistidine; Protein Npi-phospho-L-histidine

[Properties]
  Formula: C7H9N4O5PR2

[Reactions]
  Sucrose + Protein N(pi)-phospho-L-histidine <=> Sucrose 6-phosphate + Protein histidine (R00811, EC 2.7.1.211)
  ATP + Protein histidine <=> ADP + Protein N(pi)-phospho-L-histidine (R02625, EC 2.7.13.1)
  Phosphoenolpyruvate + Protein histidine <=> Pyruvate + Protein N(pi)-phospho-L-histidine (R02628, EC 2.7.3.9)
  Protein N(pi)-phospho-L-histidine + D-Mannose <=> Protein histidine + D-Mannose 6-phosphate (R02630, EC 2.7.1.191)
  Protein N(pi)-phospho-L-histidine + D-Glucosamine <=> Protein histidine + D-Glucosamine 6-phosphate (R02631, EC 2.7.1.-)
  Protein N(pi)-phospho-L-histidine + Mannitol <=> Protein histidine + D-Mannitol 1-phosphate (R02704, EC 2.7.1.197)
  Protein N(pi)-phospho-L-histidine + D-Glucose <=> Protein histidine + alpha-D-Glucose 6-phosphate (R02738, EC 2.7.1.199)
  alpha,alpha-Trehalose + Protein N(pi)-phospho-L-histidine <=> alpha,alpha'-Trehalose 6-phosphate + Protein histidine (R02780, EC 2.7.1.201)
  Protein N(pi)-phospho-L-histidine + Sugar <=> Protein histidine + Sugar phosphate (R03076)
  Protein N(pi)-phospho-L-histidine + D-Fructose <=> Protein histidine + D-Fructose 1-phosphate (R03232, EC 2.7.1.202)
  Protein N(pi)-phospho-L-histidine + L-Sorbose <=> Protein histidine + Sorbose 1-phosphate (R04076, EC 2.7.1.206)
  Protein N(pi)-phospho-L-histidine + Maltose <=> Protein histidine + Maltose 6'-phosphate (R04111, EC 2.7.1.208)
  Protein N(pi)-phospho-L-histidine + Lactose <=> Protein histidine + Lactose 6'-phosphate (R04393, EC 2.7.1.207)
  Protein N(pi)-phospho-L-histidine + Salicin <=> Protein histidine + Salicin 6-phosphate (R04394, EC 2.7.1.-)
  Protein N(pi)-phospho-L-histidine + Arbutin <=> Protein histidine + Arbutin 6-phosphate (R05132, EC 2.7.1.-)
  Protein N(pi)-phospho-L-histidine + N-Acetyl-D-glucosamine <=> Protein histidine + N-Acetyl-D-glucosamine 6-phosphate (R05199, EC 2.7.1.193)
  Galactitol + Protein N(pi)-phospho-L-histidine <=> Galactitol 1-phosphate + Protein histidine (R05570, EC 2.7.1.200)
  Protein N(pi)-phospho-L-histidine + D-Sorbitol <=> Protein histidine + Sorbitol 6-phosphate (R05820, EC 2.7.1.198)
  Trehalose + Protein N(pi)-phospho-L-histidine <=> Trehalose 6-phosphate + Protein histidine (R06229, EC 2.7.1.201)
  Protein N(pi)-phospho-L-histidine + Maltose <=> Protein histidine + Maltose 6'-phosphate (R06236, EC 2.7.1.208)
  Protein N(pi)-phospho-L-histidine + Lactose <=> Protein histidine + Lactose 6'-phosphate (R06237, EC 2.7.1.207)
  Protein N(pi)-phospho-L-histidine + Ascorbate <=> Protein histidine + L-Ascorbate 6-phosphate (R07671, EC 2.7.1.194)
  N-Acetyl-D-galactosamine + Protein N(pi)-phospho-L-histidine <=> N-Acetyl-D-galactosamine 6-phosphate + Protein histidine (R08366, EC 2.7.1.-)
  D-Galactosamine + Protein N(pi)-phospho-L-histidine <=> D-Galactosamine 6-phosphate + Protein histidine (R08367, EC 2.7.1.-)
  N-Acetylmuramate + Protein N(pi)-phospho-L-histidine <=> N-Acetylmuramic acid 6-phosphate + Protein histidine (R08559, EC 2.7.1.192)
  2-Amino-2-deoxy-D-gluconate + Protein N(pi)-phospho-L-histidine <=> D-Glucosaminate-6-phosphate + Protein histidine (R10407, EC 2.7.1.203)
  Protein N(pi)-phospho-L-histidine + 2-O-(alpha-D-Mannosyl)-D-glycerate <=> Protein histidine + 2-O-(6-Phospho-alpha-mannosyl)-D-glycerate (R11169, EC 2.7.1.195)
  Protein N(pi)-phospho-L-histidine + Chitobiose <=> Protein histidine + N,N'-Diacetylchitobiose 6'-phosphate (R11170, EC 2.7.1.196)
  Protein N(pi)-phospho-L-histidine + D-Galactose <=> Protein histidine + D-Galactose 6-phosphate (R11171, EC 2.7.1.204)
  Protein N(pi)-phospho-L-histidine + Cellobiose <=> Protein histidine + 6-Phospho-beta-D-glucosyl-(1,4)-D-glucose (R11172, EC 2.7.1.205)
  Protein N(pi)-phospho-L-histidine + H2O <=> Protein histidine + Orthophosphate (R11258, EC 3.9.1.3)

[Comment]
  Generic compound in reaction hierarchy

[Cross-references]
  PubChem: 6926
